Possible Homo sapiens genes, matched automatically to the figure's text: MTOR, BDNF, TNF, AQP4

Caption: TRP metabolite-driven neuroplasticity imbalance: a dual modulatory network in brain disorders. Upper regulatory axis: Neurotoxic metabolites (QUIN, 3-HK, XA) induce mitochondrial apoptosis and autophagy suppression via oxidative stress, mGlu2/3 inhibition, and ETC disruption. Conversely, protective agents (KYNA, IL-4/BDNF, IPA/IAA) counterbalance toxicity through anti-inflammatory signaling, ROS scavenging, and synaptic/NSC regeneration. This bidirectional tension governs neuronal fate. Lower regulatory axis: Astrocyte (AC) dysfunction (e.g., AQP4 depolarization→Ca²? overload) and disrupted ERK1/2-mTOR-PPARγ pathways impair hippocampal autophagy/plasticity, amplifying neuronal damage. Collectively, a “metabolite–glia–neuron” cascade drives neurodegeneration through convergent oxidative, inflammatory, and bioenergetic failure. Neural stem cells: NSC; metabotropic glutamate: mGlu; major depressive disorder: MDD; Alzheimer’s disease: AD; mammalian/rapamycin mechanistic target: mTOR; brain-derived neurotrophic factor: BDNF; tumor necrosis factor alpha: TNF-α; Interleukin: IL; extracellular regulated protein kinases: ERK. This figure is created with BioRender.com
Paper: Production, Mechanisms, and Therapeutic Strategies of Tryptophan Metabolites in CNS Diseases. Cunhu Shi, et al. Mol Neurobiol. 2025 Dec 1;63(1). PMC12669377, F4
Pathway figure: TRP metabolite-driven neuroplasticity imbalance: a dual modulatory network in brain disorders
